Ortholog: arsenate reductase (donor) subunit ArrA
KEGG ortholog K28466
Symbol: arrA
EC: 1.20.99.1

Functional classification:
* KEGG Orthology (KO) > Not Included in Pathway or Brite > Unclassified: metabolism > Enzymes with EC numbers
* Enzymes > 1. Oxidoreductases > 1.20  Acting on phosphorus or arsenic in donors > 1.20.99  With unknown physiological acceptors > 1.20.99.1  arsenate reductase (donor)

Cross-references:
* COG: COG0243
* GO: 0030611

References:
* Saltikov CW and Newman DK. Genetic identification of a respiratory arsenate reductase. Proc Natl Acad Sci U S A 100:10983-8 (2003) doi:10.1073/pnas.1834303100
